Organism: Bacillus halodurans C-125
Source: RegPrecise 3
Regulator type: Transcription factor
Regulation mode: repressor
Size: 2 genes in 1 operons
Method: comparative genomics reconstruction; positions are relative to the first gene's start codon

Regulated operons:
Operon kipI-kipA
  Site: ATTCTGAATATCGGAAC at -80 (score 5.4)
  kipI (BH1817): Kinase A inhibitor
  kipA (BH1818): Putative hydrolase subunit antagonist of KipI

Regulon: KipR regulon
Biological process: Sporulation
Regulator family: IclR
Regulator locus tag: BH1819
Regulog: KipR - Bacillales
